# Iobenzamic acid (JAN/USAN/INN)
KEGG drug D01313
Also called: Osbil (TN)

Properties
- Formula: C16H13I3N2O3
- Exact mass: 661.8060
- Mol weight: 662.00

Efficacy
- Diagnostic aid (radiopaque medium, cholecystographic)

Classification
- Anatomical Therapeutic Chemical (ATC) classification > V VARIOUS > V08 CONTRAST MEDIA > V08A X-RAY CONTRAST MEDIA, IODINATED > V08AC Watersoluble, hepatotropic X-ray contrast media > V08AC05 Iobenzamic acid

Comment
- ATC code: V08AC05

Cross-references
- CAS: 3115-05-7
- PubChem: 7848376
- LigandBox: D01313
- NIKKAJI: J3.399E
